Pathway figure: Positive and negative regulation of Hp (HAMP) transcription and systemic iron homeostasis through the Hp/Fpn signaling pathway
Paper: Inflammation Mediated Hepcidin-Ferroportin Pathway and Its Therapeutic Window in Breast Cancer. Tewodros Shibabaw, et al. Breast Cancer (Dove Med Press). 2020;12:165-180. PMC7585830, F3
Automatic matches of the figure's words to Homo sapiens gene names (unchecked): HP, BMP6, HJV, STAT3, JAK2, HPR, SMAD4, HPT, ERFE, POR, EPO
Automatic matches of the figure's words to Mus musculus gene names (unchecked): Hp, Bmp6, Hjv, Stat3, Jak2, Smad4, Erfe, Por, Epo

Caption: Positive and negative regulation of Hp (HAMP) transcription and systemic iron homeostasis through the Hp/Fpn signaling pathway. Hepatocyte production of Hp is affected by available iron from the store and demand. Under iron overload (sensed by liver sinusoidal endothelial cells), increased Hp in hepatocytes is release. Increased Hp binds to FPN and inhibits FPN-mediated iron export into the circulation to reduce Tf saturation. Conversely, when circulating iron is low and then Hp is low and increase iron release via Fpn into the circulation from liver, macrophage and intestine. Basal expression depends on regulation via BMPR and its downstream R-SMAD (SMAD1/5/8 signaling intermediates, which interact with common mediator SMAD (SMAD4) and translocate to the nucleus to activate HAMP transcription. Under inflammatory conditions, IL-6 is produced, which activates the STAT3 signaling pathway to promote transcription of Hp. Conversely, Hp expression is decrease under hypoxic or iron-deficient condition by stimulating kidney for expression of EPO through hypoxia-inducible factor (HIF1α/β) pathway as a transcription factor. Hp, which binds to ferroportin, causing the complex to be internalized and degraded, preventing iron export.
